Thrombosis and Inflammation—A Dynamic Interplay and the Role of Glycosaminoglycans and Activated Protein C
Thrombosis and Inflammation—A Dynamic Interplay and the Role of Glycosaminoglycans and Activated Protein C. Shrey Kohli, et al. Front Cardiovasc Med. 2022;9:866751. PMC9008778, F5

Overview of cytoprotective signaling mechanisms in the myocardium. aPC triggers a complex signaling network of PI3K thereby inhibiting cell death and promote cardioprotection by preventing the mitochondrial ROS and pro-apoptotic as well as inflammasome associated caspases described in multiple cell types of the myocardium. Additionally, aPC has been shown to prevent the release of pro-inflammatory cytokines (TNF-α, IL-6) as well as pro-fibrotic factors (TGF-β, CTGF, PDGF) from the myocardium. Bottom pointing red arrows, downregulation; Upward pointing red arrows, upregulation; Black arrows, pathway connectors.

Automatic matches of the figure's words to Homo sapiens gene names (unchecked): PC, APC, PARP1, TSC1, TSC2, HK1, NLRP3, IL1B
Automatic matches of the figure's words to Mus musculus gene names (unchecked): pc, tm, Apc, Parp1, Par1, Tsc1, Tsc2, Hk1, Nlrp3
